# Atractylodes lancea rhizome (JP19)
KEGG drug D06752
Also called: Powdered atractylodes lancea rhizome (JP19)

Properties:
* Source: Atractylodes lancea, Atractylodes chinensis
* Component: beta-Eudesmol, Hinesol, (-)-alpha-Bisabolol, beta-Selinene, Atractylodin, Atractylodinol, Acetylatractylodinol, Atractyloside A, Atractyloside B, Atractyloside C, Atractyloside D, Atractyloside E, Atractyloside F, Atractyloside G, Atractyloside H, Atractyloside I, Atractylons

Efficacy:
* Diuretic, Intestinal regulator, Stomachic

Classification:
* Therapeutic category of drugs in Japan > 5  Crude drugs and Chinese medicine formulations > 51  Crude drugs > 510  Crude drugs > 5100  Crude drugs
* Classification of Japanese OTC drugs > Agents for digestive organs > 11 Stomachics
* Risk category of Japanese OTC drugs > Second-class OTC drugs > Crude drugs > Atractylodes lancea rhizome
* Risk category of Japanese OTC drugs > Third-class OTC drugs > Crude drugs > Atractylodes lancea rhizome
* Traditional Chinese Medicine in Japan > Crude drugs > Drugs for dampness > Diuretic drugs
* Traditional Chinese Medicine in Japan > Crude drugs > Drugs for dampness > Drugs for resolving dampness
* Crude drugs > Dicot plants: asterids > Asteraceae (daisy family)
* Drugs listed in the Japanese Pharmacopoeia > Crude drugs

Comment:
* Asteraceae (daisy family) Atractylodes lancea rhizome
* Major component: Atractylodin
* Therapeutic category: 5100
* Product: D06752<JP>

Cross-references:
* PubChem: 47208403
